Pathway: IMP biosynthesis via de novo pathway
Organism: Histophilus somni (strain 2336) (Haemophilus somnus)

Class: Purine metabolism

Sub-pathway: 5-amino-1-(5-phospho-D-ribosyl)imidazole from N(2)-formyl-N(1)-(5-phospho-D-ribosyl)glycinamide
Step 2 of 2: Phosphoribosylformylglycinamidine cyclo-ligase, gene purM (HSM_0473), UniProt B0URN5, EC 6.3.3.1
  2-formamido-N(1)-(5-O-phospho-beta-D-ribosyl)acetamidine + ATP = 5-amino-1-(5-phospho-beta-D-ribosyl)imidazole + ADP + phosphate + H(+) [RHEA:23032]
  Location: Cytoplasm
  Evidence for the pathway: by sequence model

Sub-pathway: 5-amino-1-(5-phospho-D-ribosyl)imidazole-4-carboxamide from 5-amino-1-(5-phospho-D-ribosyl)imidazole-4-carboxylate
Step 1 of 2: Phosphoribosylaminoimidazole-succinocarboxamide synthase, gene purC (HSM_0251), UniProt B0UW56, EC 6.3.2.6
  5-amino-1-(5-phospho-D-ribosyl)imidazole-4-carboxylate + L-aspartate + ATP = (2S)-2-[5-amino-1-(5-phospho-beta-D-ribosyl)imidazole-4-carboxamido]succinate + ADP + phosphate + 2 H(+) [RHEA:22628]
  Evidence for the pathway: by sequence model

Sub-pathway: 5-formamido-1-(5-phospho-D-ribosyl)imidazole-4-carboxamide from 5-amino-1-(5-phospho-D-ribosyl)imidazole-4-carboxamide (10-formyl THF route)
Step 1 of 1: Bifunctional purine biosynthesis protein PurH, gene purH (HSM_0385), UniProt B0UWT1, EC 2.1.2.3, 3.5.4.10
  (6R)-10-formyltetrahydrofolate + 5-amino-1-(5-phospho-beta-D-ribosyl)imidazole-4-carboxamide = 5-formamido-1-(5-phospho-D-ribosyl)imidazole-4-carboxamide + (6S)-5,6,7,8-tetrahydrofolate [RHEA:22192]
  IMP + H2O = 5-formamido-1-(5-phospho-D-ribosyl)imidazole-4-carboxamide [RHEA:18445]
  Evidence for the pathway: by sequence model

Sub-pathway: IMP from 5-formamido-1-(5-phospho-D-ribosyl)imidazole-4-carboxamide
Step 1 of 1: Bifunctional purine biosynthesis protein PurH, gene purH (HSM_0385), UniProt B0UWT1, EC 2.1.2.3, 3.5.4.10
  (6R)-10-formyltetrahydrofolate + 5-amino-1-(5-phospho-beta-D-ribosyl)imidazole-4-carboxamide = 5-formamido-1-(5-phospho-D-ribosyl)imidazole-4-carboxamide + (6S)-5,6,7,8-tetrahydrofolate [RHEA:22192]
  IMP + H2O = 5-formamido-1-(5-phospho-D-ribosyl)imidazole-4-carboxamide [RHEA:18445]
  Evidence for the pathway: by sequence model
